mannosylglucosylglycerate biosynthesis I

Organisms with evidence: Petrotoga mobilis
Source: MetaCyc

Identifier: PWY-6686
Pathway class: Mannosylglucosylglycerate Biosynthesis
Expected taxonomic range: Bacteria

Steps:
1. UDP-α-D-glucose + 3-phospho-D-glycerate => 2-O-(α-D-glucopyranosyl)-3-phospho-D-glycerate + UDP + H+ (EC 2.4.1.266; RXN-12041)
   enzyme: glucosyl-3-phosphoglycerate synthase [Petrotoga mobilis], encoded by gpgS (Pmob_1142)
2. GDP-α-D-mannose + 2-O-(α-D-glucopyranosyl)-3-phospho-D-glycerate => GDP + 2-[2-O-(α-D-mannopyranosyl)-(1→2)-α-D-glucopyranosyl]-3-phospho-D-glycerate + H+ (EC 2.4.1.270; RXN-12029)
   enzyme: mannosylglucosyl-3-phosphoglycerate synthase [Petrotoga mobilis], encoded by mggA (Pmob_1143)
3. 2-[2-O-(α-D-mannopyranosyl)-(1→2)-α-D-glucopyranosyl]-3-phospho-D-glycerate + H2O => 2-[2-O-(α-D-mannopyranosyl)-(1→2)-α-D-glucopyranosyl]-D-glycerate + phosphate (EC 3.1.3.-; RXN-12039)
   enzyme: glucosyl-3-phosphoglycerate phosphatase [Petrotoga mobilis], encoded by mggB (Pmob_0601)

Genes (3): gpgS, mggA, mggB
